Reaction catalysed:
- propan-2-ol + NADP(+) = acetone + NADPH + H(+)
Rhea reactions: propan-2-ol + NADP(+) = acetone + NADPH + H(+) (RHEA:21792)
Cofactors recorded on its proteins: Zn(2+) (4)

Swiss-Prot proteins (4 in 4 organisms):
- Clostridium beijerinckii (Clostridium MP): adh (P25984)
- Entamoeba histolytica (strain ATCC 30459 / HM-1:IMSS / ABRM): ADH1 (P35630)
- Mycoplasmoides pneumoniae (strain ATCC 29342 / M129 / Subtype 1) (Mycoplasma pneumoniae): adh (P75214)
- Thermoanaerobacter brockii (Thermoanaerobium brockii): adh (P14941)

This is EC 1.1.1.80, isopropanol dehydrogenase (NADP(+)).
Class: Oxidoreductases (EC 1.-.-.-) > Acting on the CH-OH group of donors (EC 1.1.-.-) > With NAD(+) or NADP(+) as acceptor (EC 1.1.1.-)
Comments:
- Also acts on other short-chain secondary alcohols and, slowly, on primary alcohols.
